GPR183 (G protein-coupled receptor 183)
Signalling relations curated in SPIKE. Organism: Homo sapiens.

Member of: Rhodopsin-delta (family)
Interacts with: MTA1 (IP) [PMID 16169070]